Pathway: peptidoglycan recycling
Organism: Burkholderia ambifaria (strain ATCC BAA-244 / DSM 16087 / CCUG 44356 / LMG 19182 / AMMD) (Burkholderia cepacia (strain AMMD))

Class: Cell wall biogenesis

Member: Anhydro-N-acetylmuramic acid kinase, gene anmK (Bamb_0576), UniProt Q0BI88, EC 2.7.1.170
  1,6-anhydro-N-acetyl-beta-muramate + ATP + H2O = N-acetyl-D-muramate 6-phosphate + ADP + H(+) [RHEA:24952]
  Function: Catalyzes the specific phosphorylation of 1,6-anhydro-N-acetylmuramic acid (anhMurNAc) with the simultaneous cleavage of the 1,6-anhydro ring, generating MurNAc-6-P. Is required for the utilization of anhMurNAc either imported from the medium or derived from its own cell wall murein, and thus plays a role in cell wall recycling.
  Evidence for the pathway: by sequence model
